Relations of Homo sapiens ERGIC2 in Comparative Toxicogenomics Database, through Pathway Commons

ERGIC2 is affected by (-)-epigallocatechin 3-gallate [PMID 22079256]; 17beta-hydroxy-5alpha-androstan-3-one [PMID 29581250]; 2,3,7,8-tetrachlorodibenzodioxine [PMID 29704546]; CH-223191 [PMID 29704546]; Lactic Acid [PMID 30851411]; aflatoxin B1 [PMID 27153756]; aflatoxin M1 [PMID 30928695]; aristolochic acid A [PMID 33212167]; benzo[a]pyrene diol epoxide I [PMID 19150397]; bisphenol A [PMID 21932408, 25181051, 29275510]; bisphenol F [PMID 31601247]; copper(II) sulfate [PMID 19549813]; cyclosporin A [PMID 20106945, 25562108, 27989131]; dicrotophos [PMID 28302478]; doxorubicin [PMID 29803840]; formaldehyde [PMID 23649840]; fulvestrant [PMID 31601247]; paracetamol [PMID 21420995, 22230336]; perfluorooctane-1-sulfonic acid [PMID 27153767]; potassium chromate [PMID 22079256]; quercetin [PMID 21632981]; thimerosal [PMID 27188386]; trichostatin A [PMID 28542535]; valproic acid [PMID 23179753, 28001369, 29154799]; zoledronic acid [PMID 20977926].